Organism: Streptococcus pyogenes serotype M49 (strain NZ131)

Member: Probable tRNA sulfurtransferase, gene thiI (Spy49_0641), UniProt B5XKV0, EC 2.8.1.4
  [ThiI sulfur-carrier protein]-S-sulfanyl-L-cysteine + a uridine in tRNA + 2 reduced [2Fe-2S]-[ferredoxin] + ATP + H(+) = [ThiI sulfur-carrier protein]-L-cysteine + a 4-thiouridine in tRNA + 2 oxidized [2Fe-2S]-[ferredoxin] + AMP + diphosphate [RHEA:24176]
  [ThiS sulfur-carrier protein]-C-terminal Gly-Gly-AMP + S-sulfanyl-L-cysteinyl-[cysteine desulfurase] + AH2 = [ThiS sulfur-carrier protein]-C-terminal-Gly-aminoethanethioate + L-cysteinyl-[cysteine desulfurase] + A + AMP + 2 H(+) [RHEA:43340]
  Location: Cytoplasm
  Evidence for the pathway: by sequence model

Pathway: thiamine diphosphate biosynthesis (cofactor biosynthesis) in Streptococcus pyogenes serotype M49 (strain NZ131).
